SNHG12
Organism: Homo sapiens
Identifier: Q9BXW3
Protein name: Putative uncharacterized protein SNHG12

Regulation collected from pathway and interaction resources:
- FOXP3 (Forkhead box protein P3) regulates transcription of SNHG12 [HTRIdb; PMID 20554955]
- hsa-let-7e-5p targets the mRNA of SNHG12 [miRTarBase; PMID 33630421]
- hsa-miR-103a-3p targets the mRNA of SNHG12 [miRTarBase; PMID 35466471]
- hsa-miR-140-3p targets the mRNA of SNHG12 [miRTarBase; PMID 37346408]
- hsa-miR-195-5p targets the mRNA of SNHG12 [miRTarBase; PMID 34712495]
- hsa-miR-216a-3p targets the mRNA of SNHG12 [miRTarBase; PMID 34164485]
- hsa-miR-320b targets the mRNA of SNHG12 [miRTarBase; PMID 32432698]
- hsa-miR-489-3p targets the mRNA of SNHG12 [miRTarBase; PMID 32592199]
- hsa-miR-493-5p targets the mRNA of SNHG12 [miRTarBase; PMID 34055628]
- hsa-miR-603 targets the mRNA of SNHG12 [miRTarBase; PMID 38234617]